MNXR174526: Mg2+-ATPase

Reaction: 1-palmitoyl-2-vernoloyl-phosphatidylcholine (MNXM13935) [side 1] + H(+) (MNXM1) [side 2] + ADP (MNXM40333) [side 2] + phosphate (MNXM9) [side 2] = 1-palmitoyl-2-vernoloyl-phosphatidylcholine (MNXM13935) [side 2] + ATP (MNXM3) [side 2] + H2O (WATER) [side 2]
Mass and charge balanced. Transport between compartments.
EC numbers: 3.6.3.1 (Transferred entry: 7.6.2.1)

The same reaction in each source database:
- ModelSEED rxn18198 (Mg2+-ATPase; 3.6.3.1-RXN.ce.metaexp.CPD-12644_CPD-12644; ATP phosphohydrolase (phospholipid-flipping); aminophospholipid-transporting ATPase; flippase; phospholipid-translocating ATPase): H2O [inside] + ATP [inside] + 1-palmitoyl-2-vernoloyl-phosphatidylcholine [inside] = ADP [inside] + Phosphate [inside] + H+ [inside] + 1-palmitoyl-2-vernoloyl-phosphatidylcholine [outside]
